Regulon: IscR2 regulon
Organism: Azospirillum sp. B510
Source: RegPrecise 3
Regulator type: Transcription factor
Regulation mode: activator (repressor)
Size: 8 genes in 1 operons
Method: comparative genomics reconstruction; positions are relative to the first gene's start codon
Biological process: Iron-sulfur cluster biogenesis
Effector: Iron-sulfur cluster redox state
Regulator family: Rrf2
Regulator locus tag: AZL_c04260
Regulog: IscR2 - Rhodospirillales

Regulated operons:
Operon iscR2-sufB-sufC-sufD-sufS-sufE2-sufT-sufA
  Site: AATCAGGACTAAATTGGTCCTGTAT at -54 (score 7.1)
  iscR2 (AZL_c04260): Iron-sulfur cluster regulator IscR
  sufB (AZL_c04270): Iron-sulfur cluster assembly protein SufB
  sufC (AZL_c04280): Iron-sulfur cluster assembly ATPase protein SufC
  sufD (AZL_c04290): Iron-sulfur (Fe-S) assembly protein SufD
  sufS (AZL_c04300): cysteine desulfurase SufS
  sufE2 (AZL_c04310): Putative iron-sulfur cluster assembly scaffold protein for SUF system, SufE2
  sufT (AZL_c04320): Iron sulfur cluster assembly protein SufT
  sufA (AZL_c04330): Iron binding protein SufA for iron-sulfur cluster assembly
